MNXR144563: CLPNS2_BS

Reaction: cdlp_BS (MNXM16608) + 100 glycerol (MNXM89612) = 2 pgly_BS (MNXM9010)
Not balanced or not checked.

The same reaction in each source database:
- ModelSEED rxn05286 (CLPNS2_BS; cardiolipin synthase): 0.02 pgly_BS = Glycerol + 0.01 cdlp_BS
